STOML3: pathway-derived functional interactions
Reactome functional interaction network. Organism: Homo sapiens.

- STOML3 is functionally linked, without direction, to [same complex, shared input] ASIC1, ASIC2, ASIC3, ASIC5.